Organism: Homo sapiens

Regulation collected from pathway and interaction resources:
1. CTNNB1 (Catenin beta-1) induces transcription of [this gene product] [TransmiR; PMID 24335145, 25813403]
2. HIF1A (Hypoxia-inducible factor 1-alpha) induces transcription of [this gene product] [TransmiR; PMID 26205124, 26309161]
3. RELA (Transcription factor p65) activates (majority of sources) or inhibits [this gene product] [TransmiR; PMID 25742700, 28122586]
4. ZEB1 (Zinc finger E-box-binding homeobox 1) activates (majority of sources) or inhibits [this gene product] [TransmiR; PMID 24277930, 25394902]
5. CDKN1A (Cyclin-dependent kinase inhibitor 1) regulates transcription of [this gene product] [TransmiR; PMID 24277930]
6. EGFR (Epidermal growth factor receptor) induces transcription of [this gene product] [TransmiR; PMID 27746161]
7. EGR1 (Early growth response protein 1) regulates transcription of [this gene product] [TransmiR; PMID 20811575]
8. ETS1 (Protein C-ets-1) represses transcription of [this gene product] [TransmiR; PMID 24080728]
9. HDAC2 (Histone deacetylase 2) represses transcription of [this gene product] [TransmiR; PMID 23625969]
10. HDAC3 (Histone deacetylase 3) represses transcription of [this gene product] [TransmiR; PMID 25742700]
11. HNF4A (Hepatocyte nuclear factor 4-alpha) induces transcription of [this gene product] [TransmiR; PMID 24335145]
12. HSF2 (Heat shock factor protein 2) induces transcription of [this gene product] [TransmiR; PMID 25394902]
13. KLF4 (Krueppel-like factor 4) induces transcription of [this gene product] [TransmiR; PMID 28412746]
14. LEF1 (Lymphoid enhancer-binding factor 1) induces transcription of [this gene product] [TransmiR; PMID 24335145]
15. MYCN (N-myc proto-oncogene protein) represses transcription of [this gene product] [TransmiR; PMID 23625969]
16. PRMT5 (Protein arginine N-methyltransferase 5) represses transcription of [this gene product] [TransmiR; PMID 25742700]
17. SMAD2 (SMAD family member 2) induces transcription of [this gene product] [TransmiR; PMID 25531317]
18. SMAD4 (SMAD family member 4) represses transcription of [this gene product] [TransmiR; PMID 24375867]
19. SOX2 (Transcription factor SOX-2) induces transcription of [this gene product] [TransmiR; PMID 27226706]
20. SREBF2 (Sterol regulatory element-binding protein 2) induces transcription of [this gene product] [TransmiR; PMID 23823476]
21. STAT3 (Signal transducer and activator of transcription 3) induces transcription of [this gene product] [TransmiR; PMID 25873390]
22. STAT5A (Signal transducer and activator of transcription 5A) induces transcription of [this gene product] [TransmiR; PMID 25873390]
23. TBX1 (T-box transcription factor TBX1) represses transcription of [this gene product] [TransmiR; PMID 25556186]

Target: hsa-miR-96-3p
Identifier: MIMAT0004510